Ligand: anacardic acid
Type: natural product

Targets:
EP300 lysine acetyltransferase [EP300] (inhibitor, inhibition; pIC50 5.3; human; PMID 12624111)
lysine acetyltransferase 2B [KAT2B] (inhibitor, inhibition; pIC50 5.1; human)